Reaction: H(+) + tropate + tropine = atropine + H2O
Mass and charge balanced.
Compounds:
- H(+) (MNXM1; mnx:PROTON), H, charge 1, SMILES [H+]
- tropate (MNXM2872; chebi:17000), C9H9O3, charge -1, SMILES O=C([O-])C(CO)C1=CC=CC=C1
- tropine (MNXM733338; chebi:57554), C8H16NO, charge 1, SMILES C[NH+]1[C@@H]2CC[C@H]1C[C@@H](O)C2
- atropine (MNXM733929; chebi:57858), C17H24NO3, charge 1, SMILES C[NH+]1[C@@H]2CC[C@H]1C[C@@H](OC(=O)C(CO)C1=CC=CC=C1)C2
- H2O (WATER; mnx:WATER), H2O, charge 0, SMILES [H]O[H]

The same reaction in each source database:
- MetaCyc: atropine + H2O => H+ + tropate + tropine
- Rhea: atropine + H2O = tropate + tropine + H(+)
- ModelSEED: H2O + Atropine = H+ + Tropine + Tropate

Names: Atropine acylhydrolase; R03563; atropinase; atropine acylhydrolase; atropine esterase; tropine esterase; tropinesterase
EC numbers: 3.1.1.10 (tropinesterase)
Source identifiers: MetaCyc TROPINESTERASE-RXN, Rhea 23304, ModelSEED rxn02542
MetaNetX MNXR148235
